EC 2.3.1.48: histone acetyltransferase (BRENDA) (part 20 of 26)

Post-translational modification:
- HBO1 can be either ubiquitinated or act as an ubiquitin ligase; Homo sapiens, Mus musculus [Lan 2020]
- YfmK does not acetylate itself; Bacillus subtilis [Carabetta 2019]
- acetyltransferase activity requires active site lysine autoacetylation at a conserved lysine K262; Homo sapiens, Saccharomyces cerevisiae [Yuan 2012]
- p300 performs autoacetylation e.g. at Lys1555, Lys1554, Lys1552, and Lys1546, overview; Homo sapiens [Karanam 2006]
- the histone acetyltransferase KAT2A/GCN5 binds directly to the autophagosome protein MAP1LC3/LC3 (microtubule associated protein 1 light chain) via a conserved LC3-interacting region (LIR) domain. This interaction is required for KAT2A sequestration in autophagosomes and degradation by lysosomal acid hydrolases. Suppression of autophagy results in KAT2A accumulation. The LIR domain of KAT2A is required for KAT2A degradation; Homo sapiens [Ouyang 2019]
- acetylation (MYST enzymes have their acetylase activity regulated by autoacetylation. Autoacetylation is an important process in modulating the activity of MYST family members); Homo sapiens, Drosophila melanogaster [Fiorentino 2018]
- acetylation (acetylation and autoacetylation regulates HBO1 activity. This regulation mainly occurs on Lys199 (K199) within the residues HLTGK (ac) HER in humans. In contrast, acetylation occurs at conserve site Lys277 in humans); Homo sapiens [Lan 2020]
- acetylation (acetylation and autoacetylation regulates HBO1 activity. This regulation mainly occurs on Lys201. In contrast, acetylation occurs at another conserve site Lys279 in RNSGLSK(ac)EQ is downregulated in response to heat or X-ray treatments in mouse testis, indicating its functions in spermatogenesis); Mus musculus [Lan 2020]
- acetylation (hARD1/NAA10 undergoes autoacetylation at residue K136, which is critical to stimulate its lysine acetyltransferase (KAT) activity. Recombinant hARD1 has the tendency to lose its lysine acetylation activity in vitro. The autoacetylation is not required for NAT activity of ARD1/Naa10); Homo sapiens [Vo 2020]
- acetylation (hARD1/NAA10 undergoes autoacetylation, which is critical to stimulate its KAT activity. In vitro, the autoacetylation activity of purified hARD1 fails to last long. hARD1/NAA10 is known to acetylate its K136 lysine residue, and K136 acetylation is important to stimulate its KAT activity. The enzyme K136R and DN mutants fail to acetylate themselves); Homo sapiens [Vo 2020]
- phosphoprotein (CBP phosphorylation at Ser436 by atypical protein kinase zeta is necessary for histone acetylation at neural gene promoters and appropriate differentiation); Mus musculus [Wang 2010]
- phosphoprotein (GCN5 phosphorylated by activities in cellular extracts can be dephosphorylated by AtPP2C-6-6 in vitro); Arabidopsis thaliana [Servet 2008]
- phosphoprotein (IKKalpha phosphorylates and activates CBP at Ser1382 and Ser1386); Mammalia [Calao 2008]
- phosphoprotein (phosphorylation of Tip60 modulates its histone acetyltransferase activity. One of the phosphorylated serines, Ser90, is within a consensus cyclin B/Cdc2 site. Ser90 is specifically phosphorylated in vitro by the cyclin B/Cdc2 complex. The phosphorylation of Tip90 is enhanced after drug-induced arrest of cells in G2/M); Homo sapiens [Lemercier 2003]
- phosphoprotein (phosphorylation of p300 at Ser1834, in vitro and in vivo, by the kinase Akt is essential for its histone acetyltransferase and transcriptional activity, Akt phosphorylation of Ser1834 enhances the transcriptional activity of p300 by increasing its promoter recruitment, histone acetylation, and enhanceosome formation on the ICAM-1 promoter, molecular mechanism by which Akt promotes the transcriptional potential of p300, overview, nuclear Akt interacts with and phosphorylates p300 in response to TNF-alpha); Homo sapiens [Huang 2005]
- phosphoprotein (phosphorylations regulate HBO1 activity and connect it to the cell cycle); Homo sapiens, Mus musculus [Lan 2020]

Variants:
- Both an enok null allele and a point mutation in the zinc finger of the MYST histone acetyltransferase domain cause an arrest in neuroblast proliferation. Enok mutation also results in a slow, but steady decline of egg production over time. However, no difference occurs in the proliferation of wing disk cells. Effects of mutating mof in flies are certainly most pronounced at and most relevant to the male X chromosome. Null mutation of the Hbo1 homologue in Drosophila melanogaster, chameau, leads to lethality at the pupal stage. Haploinsufficiency for chameau leads to defects in position effect variegation, in polycomb group protein mediated repression of homeotic genes and consequent homeotic transformation in thoracic and abdominal segments. Compound heterozygous flies for chameau and the PcG genes polycomb, polyhomeotic, or a mutation in a polycomb response element, Mcp, show more pronounced homeotic transformation than heterozygotes of the PcG genes alone. Depletion of Tip60 by RNAi leads to developmental lethality before or at the early pupal stage; Drosophila melanogaster [Voss 2009]
- MOF levels are strongly diminished after incubating cells for 4 days with interfering RNAs directed against MOF transcript, and are undetectable after 5.5 days; Drosophila melanogaster [Feller 2015]
- RNAi depletion of HBO1 in 293-T cells results in an accumulation of cells in S phase of the cell cycle; Homo sapiens [Voss 2009]
- TIP (tension-induced/inhibited) proteins are identified as interacting partners of p300. TIPs do not have intrinsic catalytic activity but they recruit p300 HAT activity. TIP-6 binds directly and indirectly to p300 and histone H4 (H4). Deletion of the SANT domain does not abolish TIP-6 interaction with p300 and H4 but eliminates direct TIP-6 binding to p300. Chromatin immunoprecipitation assays show the recruitment of TIP-6, TIP-6DELTASANT, and p300 to the PPARgamma2 promoter, but H3/H4 acetylation occurres only when p300 is directly associated with TIP-6; Mus musculus [Badri 2008]
- a chimera comprising the PfGCN5 histone acetyltransferase domain fused to the remainder of yeast GCN5 fully rescues the yGCB5 mutant. The histone acyltransferase domains in PfGCN5 and yGCN5 are interchangeable; Plasmodium falciparum [Fan 2004]
- a histone acetylase-defective mutant of HBO1 bound at origins is unable to load the MCM complex, also overexpression of the Set8 histone H4 tail-binding domain specifically inhibits MCM loading; Homo sapiens [Miotto 2010]
- analysis of T-DNA insertion mutant shows that gcn5 mutation seriously reduces acetylation of histone H3K14 and H3K27; Arabidopsis thaliana [Servet 2008]
- both male and female Ham1:Ham2 double-mutant gametophytes show abnormal development. Male double-mutant microspore mother cells and female megaspore mother cells undergo meiosis normally. Subsequently, both male and female gametophytes fail at the first post-meiotic, mitotic divisions. Fertile male pollen grains are still formed, although the lack of post-meiotic pollen mitosis I and II leads to fewer Ham1:Ham2 double-mutant pollen grains. Failure of the first post-meiotic, mitotic divisions in the female megagametogenesis, however, results in infertile Ham1:Ham2 double-mutant ovules; Arabidopsis thaliana [Voss 2009]
- comparison of enzyme activity and cell growth in wild-type and hat1-deficient cells, overview; Saccharomyces cerevisiae [Poveda 2008]
- construction of T-DNA insertion gcn5 mutants, levels of accumulated miRNAs are increased in gcn5-2 mutant compared to the wild-type enzyme, targets of the increased miRNAs are e.g. DCL1 and AGO1, phenotypes, overview; Arabidopsis thaliana [Kim 2009a]
- construction of hac1 mutants by T-DNA insertion, lesions in AtHAC1 cause pleiotropic developmental defects, including delayed flowering, a shortened primary root, and partially reduced fertility, phenotypes, overview, mechanism, histone modifications of FLC chromatin are not affected by mutations in HAC1, HAC1 affects flowering time by epigenetic modification of factors upstream of the flowering locus C, overview; Arabidopsis thaliana [Deng 2007]
- contribution of PCAF to post-ischemic neovascularization in a hind limb ischemia model23, using enzyme-deficient PCAF-/- mice, phenotype, overview; Mus musculus [Bastiaansen 2013]
- deletion of Gcn5, phenotype, overview; Mus musculus [Liu 2019a]
- deletion of PCAF, PCAF targeting in wild-type mice impairs inhibits Treg function in vitro and in vivo, phenotype, overview; Mus musculus [Liu 2019a]
- deletion of Rtt109 in the clinical isolate SC5314. rtt109-/- mutant cells lack acetylated H3K56 and are hypersensitive to genotoxic agents. Additionally, rtt109-/- mutant cells constitutively display increased H2A S129 phosphorylation and elevated DNA repair gene expression, consistent with endogenous DNA damage. Importantly, rtt109-/- mutant cells are significantly less pathogenic in BALB/cByJ mice and more susceptible to killing by macrophages in vitro than are wild-type cells, phenotype, overview. rtt109-/- mutant cells display an altered profile of metabolic gene expression compared to the wild-type and constitutively induce DNA repair genes, transcription profile, overview; Candida albicans [Lopes da Rosa 2010]
- deletion of either ASF1 or RTT109 in cycling cells ablates H3-K56 acetylation and leads to elevated levels of DNA damage-associated gammaH2A and Rad53 phopshorylation; Saccharomyces cerevisiae [Fillingham 2008]
- deletion of the hat1 gene from Schizosaccharomyces pombe causes increased sensitivity to the DNA-damaging agent methyl methanesulfonate in the absence of any additional mutations; Schizosaccharomyces pombe [Benson 2007]
- depletion of ATAC2 results in the disassembly of the ATAC complex. Loss of Atac2 leads to reduced histone acetylation, cell death, and G2/M arrest; Homo sapiens [Guelman 2009]
- development of a directed evolution protocol that allows the screening of hundreds of histone acetyltransferase mutants, generated by error-prone PCR mutagenesis, for histone acetylating activity, and to identify enhanced thermostability of the human P/CAF histone acetyltransferase. Method development, evaluation, and optimization. Directed evolution results in 24 mutants which show higher thermostability without lowering the catalytic efficiency and substrate specificity, overview. The stabilizing mutations are predominately located at surface of the enzyme; Homo sapiens [Leemhuis 2008]
- diverse Esa1 gene mutant strains, overview; Saccharomyces cerevisiae [Clarke 1999]
- double mutant esa1/gcn5 at 36°C is very sensitive to 6-azauracil (inhibitor impeding elongation by lowering nucleotide pools) and shows littler but still strong effect at 30°C (permissive temperature), gene length dependent defects in transcription; Saccharomyces cerevisiae [Ginsburg 2009]
- down-regulation of the p300 HAT gene by RNAi abrogates the effect of anarcardic acid on TNF-induced NF-kappaB activation. This result shows that p300 HAT is a target of anarcardic acid for supression of NF-kappaB activation; Homo sapiens [Sung 2008]
- effects of sas2 mutation in yeast are quite specific to the euchromatin/heterochromatin boundary; Saccharomyces cerevisiae [Voss 2009]
- gcn5 deletion mutant (reduced H3 acetylation) at 36°C (restrictive temperature) is very sensitive to 6-azauracil (inhibitor impeding elongation by lowering nucleotide pools) but shows less effect at 30°C (permissive temperature), gene length dependent defects in transcription; Saccharomyces cerevisiae [Ginsburg 2009]
- gene GCN5 silencing by siRNA; Homo sapiens [Chen 2013]
- gene KAT6B mutational screening. shRNA-mediated depletion of KAT6B induces an increase in Rb phosphorylation, and KAT6B shRNA-depleted cells also show diminished expression of Brahma; Homo sapiens [Simo-Riudalbas 2015]
- generatiom of PCAF-deficient DT40 mutants, DELTAPCAF; Gallus gallus [Kikuchi 2015]
- generation of ATAC2-knockout mice, loss of Atac2 leads to reduced histone acetylation, cell death, and G2/M arrest; Mus musculus [Guelman 2009]
- generation of a strain of T cell-specific Gcn5 knockout (GCN5 KO) mice by breeding Lck-Cre transgenic mice with Gcn5 floxed mice. In these mice, Cre recombinase expression driven by the Lck promoter mediates Gcn5 deletion from the CD4/CD8 double-negative stage. Immunoblot analysis demonstrates that GCN5 is efficiently deleted from thymic T cells. The percentages of cells at CD4/CD8 double-positive and single-positive stages are not altered in the thymus of GCN5 KO mice. But GCN5 gene deletion results in an about 20% reduction in the total thymocyte numbers in mice. As a consequence, a similar level reduction in the absolute numbers of CD4/CD8 double-positive and single-positive cells. While a slight but statistically significant increase in the percentage of double-negative cells is observed upon Gcn5 gene deletion, their absolute number is not altered due to the reduction in total thymocytes in GCN5 KO mice. Ectopic GCN5 expression significantly enhances EGR2 acetylation without affecting total protein expression levels. Gene expression profiles in the GCN5 knockdown DN32, overview; Mus musculus [Wang 2017]
- generation of gcn5 mutant plants which show serious defects in thermotolerance under heat-stress treatment conditions. 5% of the gcn5 seedlings recover when exposed to 38°C for 4 days compared to 55% of the wild-type plants. GCN5 mutation induces extensive changes in gene expression patterns under heat stress, overview. The expression levels of hsp101, HSP90.1, HSP70, HSP70b, HSP70T and genes encoding small heat shock proteins are decreased in the gcn5 mutant. Constitutive UVH6 expression in gcn5 mutant plants partially restores heat tolerance; Arabidopsis thaliana [Hu 2015]
- generation of mKO mice, mice harboring LoxP sites flanking exons 3-19 of the GCN5 gene, referred to as GCN5flox/flox, usage of Cre-LoxP methodology to generate mice with muscle-specific knockout of GCN5 (mKO) and floxed, wildtype littermates. Despite successful knockdown of GCN5 activity in skeletal muscle of mKO mice, whole-body energy expenditure as well as skeletal muscle mitochondrial abundance and maximal respiratory capacity are comparable between mKO and wild-type mice. No differences in skeletal muscle expression of several genes between wild-type and GCN5 mKO mice, overview. Skeletal muscle gene expression of metabolic, angiogenic, and mitochondrial genes is not affected by loss of GCN5. Loss of GCN5 does not alter body composition, in vivo metabolism or energy expenditure; Mus musculus [Dent 2017]
- generation of mutations that mimic the acetylated and unacetylated forms of the protein, resulting in the inability to acetylate key HBsu lysine residues leading to a more compacted nucleoid; Bacillus subtilis [Carabetta 2019]
- generation of two gcn5 alleles, gcn5-1 and gcn5-5. The gcn5 mutants differ significantly from the wild-type during the earliest stages of bud initiation, gcn5-1/hag1-1 and gcn5-5/hag1-5 mutants display overproliferation of young buds and development of abnormal structures around the inflorescence meristem. Gcn5 mutants also display defects in stamen number and arrangement at later stages, phenotypes, overview; Arabidopsis thaliana [Cohen 2009]
- hematopoietic deficiency in MOZ-DELTAC mice occurs in terms of decreased numbers of blood cells, significantly reduced hematopoietic progenitors and HSC and an increase in nucleated erythrocytes, phenotype, overview. When MOZ-deficient fetal liver cells are transplanted into irradiated mice, recipient mice do not develop a reconstituted hematopoietic system, even when excess numbers of fetal liver cells are transplanted; Mus musculus [Katsumoto 2008]
- in vitro-expressed full-length HBO1 exerts less acetylation activity compared to that of the separate MYST domain; Homo sapiens, Mus musculus [Lan 2020]
- isolation of a temperature-sensitive allele of the essential mst gene. Mutant mst1 cells show a pleiotropic phenotype at the restrictive temperature. They are sensitive to a variety of DNA-damaging agents and to the spindle poison thiabendazole. Mutant mst1 has an increased frequency of Rad22 repair foci, suggesting endogenous damage, overview; Schizosaccharomyces pombe [Gomez 2008]
- knockdown of PRMT1 by RNAi in erythroid progenitor cells prevents histone acetylation, enhancer and promoter interaction, and recruitment of transcription complexes to the active beta-globin promoter. Restoration of PRMT1 expression in PRMT1 knockout cells rescues erythroid differentiation and beta-globin transcription; Mus musculus [Li 2010]
- loss of HAT1 causes mild growth defects and increases sensitivities to methyl methanesulfonate and camptothecin. Stable expression of tagged Asf1 and C-terminally HA-Flag-tagged histone H4 in enzyme-deficient DT40 HAT-/- cells. Cytosolic Hat1-RbAp48 associate with histones H3 and H4, and Asf1 in vivo; Gallus gallus [Barman 2008]
- loss of function of Moz causes defects in the hematopoietic stem cell compartment. Generation of different Moz mutant alleles with similar consequences for the hematopoietic system, phenotypes, overview. Qkf gt/gt mutants that survive to weaning age, which are less than 50% on an inbred 129Sv/Pas background, are smaller than littermate controls, have craniofacial abnormalities, skeletal abnormalities, and a disproportional reduction in the size of the cerebral cortex. Developing Qkf gt/gt mutant forebrain at embryonic day 11.5 contains fewer cerebrocortical progenitor cells, the cerebral cortex primordium, the cortical plate, contains fewer neurons and is reduced in size at embryonic days 13.5, 15.5, and 17.5. Mof mutant mouse embryos arrest in development at the blastocyst stage. RNAi screening in mouse embryonic stem cells reveals that Tip60 is required for pluripotency, and genome-wide expression analysis of Tip60-depleted embryonic stem cells suggests that Tip60 represses a large number of genes that are expressed during differentiation. Tip60 mutant mouse embryos die before implantation; Mus musculus [Voss 2009]
- missense mutation within the histone acetyltransferase domain of the TATA binding protein associated factor TAF1 induces ts13 cells to undergo a late G1 arrest and decreases cyclin D1 transcription, construction of several deletion mutants, some of which show slightly reduced activity, while deletion mutants DELTA844-850 and DELTA848-850 are deficient in HAT activity and unable to complement the ts13 defect in cell proliferation and cyclin D1 transcription, hypoacetylation of H3 at the cyclin D1 promoter upon inactivation of TAF1 in ts13 cells, regulation of gene expressions in the pathway, overview; Homo sapiens [Hilton 2005]
- mutant cells lacking RTT109 have a high level of CAG/CTG repeat contractions and a twofold increase in breakage at CAG/CTG repeats. Dnl4 and Rad51-dependent pathways do play a role in creating some of the repeat contractions in rtt109-deficient cells; Saccharomyces cerevisiae [Yang 2010]
- mutations that reduce histone acetylation activity also lower the transcriptional activation function of a Gal4-CBP fusion protein in vivo; Homo sapiens [Berger 1999]
- neonatal cbp+/- mice are behaviourally impaired and display perturbed vocalization behaviour. Knockdown of CBP by siRNA causes a reduction in betaII-tubulin-positive neurons, and inhibits neurogenesis and gliogenesis, cell phenotype, overview; Mus musculus [Wang 2010]
- overexpression of p300 increases the basal and UV-induced matrix metalloproteinase MMP-1 promoter activity; Homo sapiens [Kim 2009b]
- overexpression of the dominant-negative, catalytically inactive mutant Hbo1 causes reduced histone H4 acetylation in both HeLa and MCF-7 cells; Homo sapiens [Iizuka 2009]
- rather than leading to developmental arrest or lethality, RNAi knockdown of Tip60 in Caenorhabditis elegans leads to a recruitment of six instead of three cells into the vulval cell fate, the multivulva phenotype; Caenorhabditis elegans [Voss 2009]
- recombinant enzyme containing fluorinated Phe analogues shows reduced half-life: 27.5 min for the recombinant p-fluorophenylalanine-substituted tGCN5, 5.4 min for recombinant m-fluorophenylalanine-substituted tGCN5, and 6.8 min for recombinant o-fluorophenylalanine-substituted tGCN5; Tetrahymena thermophila [Voloshchuk 2009]
- recombinant protein expressed in prokaryotes and insect cells does not show activity, recombinant protein purified from the parasites exhibits a predilection to acetylate histone H4 in vitro at K5, K8, K12 and K16; Plasmodium falciparum [Miao 2010]
- residue-specific incorporation of ortho-, meta- and para-fluorophenylalanine results in different effects on the selectivity of human histone acetyltransferase protein, PCAF. Varying the position of the fluorine group in the phenylalanine ring confers different effects on the ability of PCAF to acetylate target histone H3 as well as non-histone p53. Incorporation of p-fluorophenylalanine leads to an increase in activity for non-histone p53, while incorporation of m-fluorophenylalanine results in selectivity for histone H3; Homo sapiens [Mehta 2011]
- siRNA transfection: down-regulation of Tip60 and DNMT1 by RNA interference, dramatically reduced the levels of acetylated H2AK5; Homo sapiens [Achour 2009]
- single loss-of-function ham1 mutant displays a wild-type phenotype, while no ham1ham2 double mutant seedling can be recovered, because ham1ham2 double mutation induces severe defects in the formation of male and female gametophyte, resulting in an arrest of mitotic cell cycle at early stages of gametogenesis, phenotypes, overview; Arabidopsis thaliana [Latrasse 2008]
- single loss-of-function ham2 mutant displays a wild-type phenotype, while no ham1ham2 double mutant seedling can be recovered, because ham1ham2 double mutation induces severe defects in the formation of male and female gametophyte, resulting in an arrest of mitotic cell cycle at early stages of gametogenesis, phenotypes, overview; Arabidopsis thaliana [Latrasse 2008]
- temperature sensitive Esa1 mutant strain shows reduced activity in vitro and needs histone H4 acetylated at Lys5 as substrate in vivo; Saccharomyces cerevisiae [Clarke 1999]
- using the yeast two-hybrid system it is shown that GCN5 interacts specifically with a phosphatase 2C protein (AtPP2C-6-6). AtPP2C-6-6 may function as a negative regulator of GCN5 activity in Arabidopsis thaliana; Arabidopsis thaliana [Servet 2008]
- wild-type, mutants of core stress-granule (SG) subunits pbp1DELTA and pub1DELTA, along with NuA4 non-essential mutants eaf1DELTA and eaf7DELTA, are transformed with a Pab1-GFP expressing plasmid. None of the mutants examined display a significant increase or constitutive formation of SGs under glucose conditions compared to wild-type. Upon glucose deprivation (GD), Pab1-GFP SGs are induced in wild-type cells but the induction is significantly reduced in pub1DELTA and pbp1DELTA cells. Upon glucose deprivation eaf1DELTA and eaf7DELTA cells show a decrease in Pab1-GFP SGs to a similar extent as pbp1DELTA and pub1DELTA cells. Decreases in GD-SG formation are seen for NuA4 mutants' eaf3DELTA and eaf5DELTA. Furthermore, while the temperature-sensitive allele of ESA1, esa1-L254P (esa1-ts) form GD-SGs at the permissive temperature (25°C), when pre-incubated at the non-permissive temperature (37°C) prior to 10 minutes of glucose deprivation, there is a significant decrease in Pab1-GFP foci formation, indicating that the catalytic activity of NuA4 is required for Pab1-GFP SG formation. While gcn5DELTA cells do not display a significant reduction in GD-SG assembly compared to wild-type cells using the endogenously integrated Pab1-GFP, eaf7DELTAgcn5DELTA cells display a significant reduction in GD-SG formation at 10 minutes compared to both wild-type and single KAT mutants; Saccharomyces cerevisiae [Rollins 2017]
- zebrafish homozygous for ENU mutations in the zMoz gene exhibit pharyngeal arch segment identity defects extending to skeletal and nervous system elements of the head. Expression levels of Hox genes in the head region are reduced in zMoz mutants; Danio rerio [Voss 2009]
- A190S (site-directed mutagenesis, mutant of Gcn5, similar kinetics to wild-type); Saccharomyces cerevisiae [Langer 2002]
- A190T (site-directed mutagenesis, mutant of Gcn5, decreased Km for acetyl-CoA); Saccharomyces cerevisiae [Langer 2002]
- C303A (site-directed mutagenesis of Sas3, exchange in zinc finger motif, remaining activity: 4.5% of wild-type activity); Saccharomyces cerevisiae [Takechi 1999]

References:
[Berger 1999] Berger, S.L. Gene activation by histone and factor acetyltransferases (1999), Curr. Opin. Cell Biol., 11, 336-341.
[Takechi 1999] Takechi, S.; Nakayama, T. Sas3 is a histone acetyltransferase and requires a zinc finger motif (1999), Biochem. Biophys. Res. Commun., 266, 405-410.
[Clarke 1999] Clarke, A.S.; Lowell, J.E.; Jacobson, S.J.; Pillus, L. Esa1p is an essential histone acetyltransferase required for cell cycle progression (1999), Mol. Cell. Biol., 19, 2515-2526.
[Langer 2002] Langer, M.R.; Fry, C.J.; Peterson, C.L.; Denu, J.M. Modulating acetyl-CoA binding in the GCN5 family of histone acetyltransferases (2002), J. Biol. Chem., 277, 27337-27344.
[Fan 2004] Fan, Q.; An, L.; Cui, L. Plasmodium falciparum histone acetyltransferase, a yeast GCN5 homologue involved in chromatin remodeling (2004), Eukaryot. Cell, 3, 264-276.
[Lemercier 2003] Lemercier, C.; Legube, G.; Caron, C.; Louwagie, M.; Garin, J.; Trouche, D.; Khochbin, S. Tip60 acetyltransferase activity is controlled by phosphorylation (2003), J. Biol. Chem., 278, 4713-4718.
[Karanam 2006] Karanam, B.; Jiang, L.; Wang, L.; Kelleher, N.L.; Cole, P.A. Kinetic and mass spectrometric analysis of p300 histone acetyltransferase domain autoacetylation (2006), J. Biol. Chem., 281, 40292-40301.
[Benson 2007] Benson, L.J.; Phillips, J.A.; Gu, Y.; Parthun, M.R.; Hoffman, C.S.; Annunziato, A.T. Properties of the type B histone acetyltransferase Hat1: H4 tail interaction, site preference, and involvement in DNA repair (2007), J. Biol. Chem., 282, 836-842.
[Hilton 2005] Hilton, T.L.; Li, Y.; Dunphy, E.L.; Wang, E.H. TAF1 histone acetyltransferase activity in Sp1 activation of the cyclin D1 promoter (2005), Mol. Cell. Biol., 25, 4321-4332.
[Huang 2005] Huang, W.C.; Chen, C.C. Akt phosphorylation of p300 at Ser-1834 is essential for its histone acetyltransferase and transcriptional activity (2005), Mol. Cell. Biol., 25, 6592-6602.
[Deng 2007] Deng, W.; Liu, C.; Pei, Y.; Deng, X.; Niu, L.; Cao, X. Involvement of the histone acetyltransferase AtHAC1 in the regulation of flowering time via repression of flowering locus C in Arabidopsis (2007), Plant Physiol., 143, 1660-1668.
[Servet 2008] Servet, C.; Benhamed, M.; Latrasse, D.; Kim, W.; Delarue, M.; Zhou, D.X. Characterization of a phosphatase 2C protein as an interacting partner of the histone acetyltransferase GCN5 in Arabidopsis (2008), Biochim. Biophys. Acta, 1779, 376-382.
[Sung 2008] Sung, B.; Pandey, M.K.; Ahn, K.S.; Yi, T.; Chaturvedi, M.M.; Liu, M.; Aggarwal, B.B. Anacardic acid (6-nonadecyl salicylic acid), an inhibitor of histone acetyltransferase, suppresses expression of nuclear factor-kappaB-regulated gene products involved in cell survival, proliferation, invasion, and inflammation through inhibition of the i (2008), Blood, 111, 4880-4891.
[Badri 2008] Badri, K.R.; Zhou, Y.; Dhru, U.; Aramgam, S.; Schuger, L. Tension Induced/inhibited Proteins (TIPs) are novel partners of the histone acetyltransferase p300: TIPs SANT domain in p300 activity and TIP-6-induced adipogenesis (2008), Mol. Cell. Biol., 28, 6358-6372.
[Barman 2008] Barman, H.K.; Takami, Y.; Nishijima, H.; Shibahara, K.; Sanematsu, F.; Nakayama, T. Histone acetyltransferase-1 regulates integrity of cytosolic histone H3-H4 containing complex (2008), Biochem. Biophys. Res. Commun., 373, 624-630.
[Achour 2009] Achour, M.; Fuhrmann, G.; Alhosin, M.; Ronde, P.; Chataigneau, T.; Mousli, M.; Schini-Kerth, V.B.; Bronner, C. UHRF1 recruits the histone acetyltransferase Tip60 and controls its expression and activity (2009), Biochem. Biophys. Res. Commun., 390, 523-528.
[Voss 2009] Voss, A.K.; Thomas, T. MYST family histone acetyltransferases take center stage in stem cells and development (2009), Bioessays, 31, 1050-1061.
[Voloshchuk 2009] Voloshchuk, N.; Zhu, A.Y.; Snydacker, D.; Montclare, J.K. Positional effects of monofluorinated phenylalanines on histone acetyltransferase stability and activity (2009), Bioorg. Med. Chem. Lett., 19, 5449-5451.
[Li 2010] Li, X.; Hu, X.; Patel, B.; Zhou, Z.; Liang, S.; Ybarra, R.; Qiu, Y.; Felsenfeld, G.; Bungert, J.; Huang, S. H4R3 methylation facilitates beta-globin transcription by regulating histone acetyltransferase binding and H3 acetylation (2010), Blood, 115, 2028-2037.
[Latrasse 2008] Latrasse, D.; Benhamed, M.; Henry, Y.; Domenichini, S.; Kim, W.; Zhou, D.X.; Delarue, M. The MYST histone acetyltransferases are essential for gametophyte development in Arabidopsis (2008), BMC Plant Biol., 8, 121.
[Katsumoto 2008] Katsumoto, T.; Yoshida, N.; Kitabayashi, I. Roles of the histone acetyltransferase monocytic leukemia zinc finger protein in normal and malignant hematopoiesis (2008), Cancer Sci., 99, 1523-1527.
[Kim 2009a] Kim, W.; Benhamed, M.; Servet, C.; Latrasse, D.; Zhang, W.; Delarue, M.; Zhou, D.X. Histone acetyltransferase GCN5 interferes with the miRNA pathway in Arabidopsis (2009), Cell Res., 19, 899-909.
[Wang 2010] Wang, J.; Weaver, I.; Gauthier-Fisher, A.; Wang, H.; He, L.; Yeomans, J.; Wondisford, F.; Kaplan, D.; Miller, F. CBP histone acetyltransferase activity regulates embryonic neural differentiation in the normal and Rubinstein-Taybi syndrome brain (2010), Dev. Cell, 18, 114-125.
[Yang 2010] Yang, J.H.; Freudenreich, C.H. The Rtt109 histone acetyltransferase facilitates error-free replication to prevent CAG/CTG repeat contractions (2010), DNA Repair, 9, 414-420.
[Poveda 2008] Poveda, A.; Sendra, R. Site specificity of yeast histone acetyltransferase B complex in vivo (2008), FEBS J., 275, 2122-2136.
[Leemhuis 2008] Leemhuis, H.; Nightingale, K.P.; Hollfelder, F. Directed evolution of a histone acetyltransferase - enhancing thermostability, whilst maintaining catalytic activity and substrate specificity (2008), FEBS J., 275, 5635-5647.
[Iizuka 2009] Iizuka, M.; Takahashi, Y.; Mizzen, C.A.; Cook, R.G.; Fujita, M.; Allis, C.D.; Frierson, H.F.; Fukusato, T.; Smith, M.M. Histone acetyltransferase Hbo1: catalytic activity, cellular abundance, and links to primary cancers (2009), Gene, 436, 108-114.
[Gomez 2008] Gomez, E.B.; Nugent, R.L.; Laria, S.; Forsburg, S.L. Schizosaccharomyces pombe histone acetyltransferase Mst1 (KAT5) is an essential protein required for damage response and chromosome segregation (2008), Genetics, 179, 757-771.
[Fillingham 2008] Fillingham, J.; Recht, J.; Silva, A.C.; Suter, B.; Emili, A.; Stagljar, I.; Krogan, N.J.; Allis, C.D.; Keogh, M.C.; Greenblatt, J.F. Chaperone control of the activity and specificity of the histone H3 acetyltransferase Rtt109 (2008), Mol. Cell. Biol., 28, 4342-4353.
[Guelman 2009] Guelman, S.; Kozuka, K.; Mao, Y.; Pham, V.; Solloway, M.J.; Wang, J.; Wu, J.; Lill, J.R.; Zha, J. The double-histone-acetyltransferase complex ATAC is essential for mammalian development (2009), Mol. Cell. Biol., 29, 1176-1188.
[Ginsburg 2009] Ginsburg, D.S.; Govind, C.K.; Hinnebusch, A.G. NuA4 lysine acetyltransferase Esa1 is targeted to coding regions and stimulates transcription elongation with Gcn5 (2009), Mol. Cell. Biol., 29, 6473-6487.
[Miotto 2010] Miotto, B.; Struhl, K. HBO1 histone acetylase activity is essential for DNA replication licensing and inhibited by geminin (2010), Mol. Cell, 37, 57-66.
[Cohen 2009] Cohen, R.; Schocken, J.; Kaldis, A.; Vlachonasios, K.E.; Hark, A.T.; McCain, E.R. The histone acetyltransferase GCN5 affects the inflorescence meristem and stamen development in Arabidopsis (2009), Planta, 230, 1207-1221.
[Kim 2009b] Kim, M.K.; Shin, J.M.; Eun, H.C.; Chung, J.H. The role of p300 histone acetyltransferase in UV-induced histone modifications and MMP-1 gene transcription (2009), PLoS ONE, 4, e4864.
[Lopes da Rosa 2010] Lopes da Rosa, J.; Boyartchuk, V.L.; Zhu, L.J.; Kaufman, P.D. Histone acetyltransferase Rtt109 is required for Candida albicans pathogenesis (2010), Proc. Natl. Acad. Sci. USA, 107, 1594-1599.
[Calao 2008] Calao, M.; Burny, A.; Quivy, V.; Dekoninck, A.; Van Lint, C. A pervasive role of histone acetyltransferases and deacetylases in an NF-kappaB-signaling code (2008), Trends Biochem. Sci., 33, 339-349.
[Yuan 2012] Yuan, H.; Rossetto, D.; Mellert, H.; Dang, W.; Srinivasan, M.; Johnson, J.; Hodawadekar, S.; Ding, E.C.; Speicher, K.; Abshiru, N.; Perry, R.; Wu, J.; Yang, C.; Zheng, Y.G.; Speicher, D.W.; Thibault, P.; Verreault, A.; Johnson, F.B.; Berger, S.L.; Sternglanz, R.; McMahon, S.B.; Cote, J.; Marmorstein, R. MYST protein acetyltransferase activity requires active site lysine autoacetylation (2012), EMBO J., 31, 58-70.
[Mehta 2011] Mehta, K.R.; Yang, C.Y.; Montclare, J.K. Modulating substrate specificity of histone acetyltransferase with unnatural amino acids (2011), Mol. Biosyst., 7, 3050-3055.
[Miao 2010] Miao, J.; Fan, Q.; Cui, L.; Li, X.; Wang, H.; Ning, G.; Reese, J.C.; Cui, L. The MYST family histone acetyltransferase regulates gene expression and cell cycle in malaria parasite Plasmodium falciparum (2010), Mol. Microbiol., 78, 883-902.
[Bastiaansen 2013] Bastiaansen, A.J.; Ewing, M.M.; de Boer, H.C.; van der Pouw Kraan, T.C.; de Vries, M.R.; Peters, E.A.; Welten, S.M.; Arens, R.; Moore, S.M.; Faber, J.E.; Jukema, J.W.; Hamming, J.F.; Nossent, A.Y.; Quax, P.H. Lysine acetyltransferase PCAF is a key regulator of arteriogenesis (2013), Arterioscler. Thromb. Vasc. Biol., 33, 1902-1910.
[Kikuchi 2015] Kikuchi, H.; Nakayama, M.; Kuribayashi, F.; Mimuro, H.; Imajoh-Ohmi, S.; Nishitoh, H.; Nakayama, T. Histone acetyltransferase PCAF is involved in transactivation of Bcl-6 and Pax5 genes in immature B cells (2015), Biochem. Biophys. Res. Commun., 467, 509-513.
[Simo-Riudalbas 2015] Simo-Riudalbas, L.; Perez-Salvia, M.; Setien, F.; Villanueva, A.; Moutinho, C.; Martinez-Cardus, A.; Moran, S.; Berdasco, M.; Gomez, A.; Vidal, E.; Soler, M.; Heyn, H.; Vaquero, A.; de la Torre, C.; Barcelo-Batllori, S.; Vidal, A.; Roz, L.; Pastorino, U.; Szakszon, K.; Borck, G.; Moura, C.S.; Carneiro, F.; Zondervan, I.; Savola, S.; Iwakawa, R.; Kohno, T.; Yokota, J.; Esteller, M. KAT6B is a tumor suppressor histone H3 lysine 23 acetyltransferase undergoing genomic loss in small cell lung cancer (2015), Cancer Res., 75, 3936-3945.
[Chen 2013] Chen, L.; Wei, T.; Si, X.; Wang, Q.; Li, Y.; Leng, Y.; Deng, A.; Chen, J.; Wang, G.; Zhu, S.; Kang, J. Lysine acetyltransferase GCN5 potentiates the growth of non-small cell lung cancer via promotion of E2F1, cyclin D1, and cyclin E1 expression (2013), J. Biol. Chem., 288, 14510-14521.
[Feller 2015] Feller, C.; Forne, I.; Imhof, A.; Becker, P.B. Global and specific responses of the histone acetylome to systematic perturbation (2015), Mol. Cell, 57, 559-571.
[Hu 2015] Hu, Z.; Song, N.; Zheng, M.; Liu, X.; Liu, Z.; Xing, J.; Ma, J.; Guo, W.; Yao, Y.; Peng, H.; Xin, M.; Zhou, D.X.; Ni, Z.; Sun, Q. Histone acetyltransferase GCN5 is essential for heat stress-responsive gene activation and thermotolerance in Arabidopsis (2015), Plant J., 84, 1178-1191.
[Ouyang 2019] Ouyang, C.; Mu, J.; Lu, Q.; Li, J.; Zhu, H.; Wang, Q.; Zou, M.H.; Xie, Z. Autophagic degradation of KAT2A/GCN5 promotes directional migration of vascular smooth muscle cells by reducing TUBA/alpha-tubulin acetylation (2019), Autophagy, 2019, 1-18 .
[Liu 2019a] Liu, Y.; Bao, C.; Wang, L.; Han, R.; Beier, U.H.; Akimova, T.; Cole, P.A.; Dent, S.Y.R.; Hancock, W.W. Complementary roles of GCN5 and PCAF in Foxp3+ T-regulatory cells (2019), Cancers (Basel), 11, 554 .
[Wang 2017] Wang, Y.; Yun, C.; Gao, B.; Xu, Y.; Zhang, Y.; Wang, Y.; Kong, Q.; Zhao, F.; Wang, C.R.; Dent, S.Y.R.; Wang, J.; Xu, X.; Li, H.B.; Fang, D. The lysine acetyltransferase GCN5 is required for iNKT cell development through EGR2 acetylation (2017), Cell Rep., 20, 600-612 .
[Lan 2020] Lan, R.; Wang, Q. Deciphering structure, function and mechanism of lysine acetyltransferase HBO1 in protein acetylation, transcription regulation, DNA replication and its oncogenic properties in cancer (2020), Cell. Mol. Life Sci., 77, 637-649 .
[Fiorentino 2018] Fiorentino, F.; Mai, A.; Rotili, D. Lysine acetyltransferase inhibitors structure-activity relationships and potential therapeutic implications (2018), Future Med. Chem., 10, 1067-1091 .
[Dent 2017] Dent, J.R.; Martins, V.F.; Svensson, K.; LaBarge, S.A.; Schlenk, N.C.; Esparza, M.C.; Buckner, E.H.; Meyer, G.A.; Hamilton, D.L.; Schenk, S.; Philp, A. Muscle-specific knockout of general control of amino acid synthesis 5 (GCN5) does not enhance basal or endurance exercise-induced mitochondrial adaptation (2017), Mol. Metab., 6, 1574-1584 .
[Vo 2020] Vo, T.T.L.; Park, J.H.; Lee, E.J.; Nguyen, Y.T.K.; Han, B.W.; Nguyen, H.T.T.; Mun, K.C.; Ha, E.; Kwon, T.K.; Kim, K.W.; Jeong, C.H.; Seo, J.H. Characterization of lysine acetyltransferase activity of recombinant human ARD1/NAA10 (2020), Molecules, 25, 588 .
[Rollins 2017] Rollins, M.; Huard, S.; Morettin, A.; Takuski, J.; Pham, T.T.; Fullerton, M.D.; Cote, J.; Baetz, K. Lysine acetyltransferase NuA4 and acetyl-CoA regulate glucose-deprived stress granule formation in Saccharomyces cerevisiae (2017), PLoS Genet., 13, e1006626 .
[Carabetta 2019] Carabetta, V.J.; Greco, T.M.; Cristea, I.M.; Dubnau, D. YfmK is an Nepsilon-lysine acetyltransferase that directly acetylates the histone-like protein HBsu in Bacillus subtilis (2019), Proc. Natl. Acad. Sci. USA, 116, 3752-3757 .